Triiodothyronine, Reverse (Homo sapiens): relations recorded in Comparative Toxicogenomics Database

Triiodothyronine, Reverse is used to produce 3,3'-diiodothyronine.